Organism: Neurospora crassa (strain ATCC 24698 / 74-OR23-1A / CBS 708.71 / DSM 1257 / FGSC 987)

Member: Glycogen [starch] synthase, gene gsy-1, UniProt O93869, EC 2.4.1.11
  [(1->4)-alpha-D-glucosyl](n) + UDP-alpha-D-glucose => [(1->4)-alpha-D-glucosyl](n+1) + UDP + H(+) [RHEA:18549]
  Regulation: Allosteric activation by glucose-6-phosphate, and phosphorylation by a cAMP-dependent kinase.
  Function: Glycogen synthase participates in the glycogen biosynthetic process along with glycogenin and glycogen branching enzyme. Extends the primer composed of a few glucose units formed by glycogenin by adding new glucose units to it. In this context, glycogen synthase transfers the glycosyl residue from UDP-Glc to the non-reducing end of alpha-1,4-glucan.
  Evidence for the pathway: by similarity

Pathway: glycogen biosynthesis (glycan biosynthesis) in Neurospora crassa (strain ATCC 24698 / 74-OR23-1A / CBS 708.71 / DSM 1257 / FGSC 987).
